Karapetyan2016 - Genetic oscillatory network - Repressor Titration Circuit (RTC) (BioModels BIOMD0000000587)

Organism: Saccharomyces cerevisiae
Publication: PMID 26764732
Annotated as: GO:0010468

Karapetyan2016 - Genetic oscillatory network - Repressor Titration Circuit (RTC)
This model is described in the article:
Role of DNA binding sites and slow unbinding kinetics in titration-based oscillators.
Karapetyan S, Buchler NE.
Phys Rev E Stat Nonlin Soft Matter Phys 2015 Dec; 92(6-1): 062712
Abstract:
Genetic oscillators, such as circadian clocks, are constantly perturbed by molecular noise arising from the small number of molecules involved in gene regulation. One of the strongest sources of stochasticity is the binary noise that arises from the binding of a regulatory protein to a promoter in the chromosomal DNA. In this study, we focus on two minimal oscillators based on activator titration and repressor titration to understand the key parameters that are important for oscillations and for overcoming binary noise. We show that the rate of unbinding from the DNA, despite traditionally being considered a fast parameter, needs to be slow to broaden the space of oscillatory solutions. The addition of multiple, independent DNA binding sites further expands the oscillatory parameter space for the repressor-titration oscillator and lengthens the period of both oscillators. This effect is a combination of increased effective delay of the unbinding kinetics due to multiple binding sites and increased promoter ultrasensitivity that is specific for repression. We then use stochastic simulation to show that multiple binding sites increase the coherence of oscillations by mitigating the binary noise. Slow values of DNA unbinding rate are also effective in alleviating molecular noise due to the increased distance from the bifurcation point. Our work demonstrates how the number of DNA binding sites and slow unbinding kinetics, which are often omitted in biophysical models of gene circuits, can have a significant impact on the temporal and stochastic dynamics of genetic oscillators.

Compartments: yeast (size 1) GO:0005623

Species
- G0: initial 1
- G1: initial 0
- rR: initial 0
- I: initial 0
- rI: initial 0
- R: initial 0
- RI: initial 0
- R2: initial 0
- G2: initial 0
- G3: initial 0

Reactions
1. G1 -> G0 + R2: G1 => G0 + R2
   modifier: G1
   rate = yeast * t_10 * G1
2. G0 + R2 -> G1: G0 + R2 => G1
   modifiers: G0, R2
   rate = yeast * a_01 * G0 * R2
3. G0 -> G0 + rR: G0 => G0 + rR
   modifier: G0
   rate = yeast * rho_f * G0
4. G1 -> G1 + rR: G1 => G1 + rR
   modifier: G1
   rate = yeast * rho_b * G1
5. rR -> : rR => (nothing)
   modifier: rR
   rate = yeast * delta_m * rR
6.  -> rI: (nothing) => rI
   rate = yeast * Constant_flux__irreversible(rho_0)
7. rI -> : rI => (nothing)
   modifier: rI
   rate = yeast * delta_m * rI
8. rR -> rR + R: rR => rR + R
   modifier: rR
   rate = yeast * beta * rR
9. I -> : I => (nothing)
   modifier: I
   rate = yeast * delta_p * I
10. rI -> rI + I: rI => rI + I
   modifier: rI
   rate = yeast * beta * rI
11. R -> : R => (nothing)
   modifier: R
   rate = yeast * delta_p * R
12. R + I -> RI: R + I => RI
   modifiers: R, I
   rate = yeast * gamma * R * I
13. 2 * R -> R2: 2 R => R2
   modifier: R
   rate = yeast * gamma * R^2
14. R2 -> 2 * R: R2 => 2 R
   modifier: R2
   rate = yeast * epsilon_1 * R2
15. RI -> R + I: RI => R + I
   modifier: RI
   rate = yeast * epsilon * RI
16. RI -> : RI => (nothing)
   modifier: RI
   rate = yeast * delta_p * RI
17. R2 -> : R2 => (nothing)
   modifier: R2
   rate = yeast * delta_p * R2
18. G1 + R2 -> G2: G1 + R2 => G2
   modifiers: G1, R2
   rate = yeast * a_12 * G1 * R2
19. G2 -> G1 + R2: G2 => G1 + R2
   modifier: G2
   rate = yeast * t_21 * G2
20. G2 -> G2 + rR: G2 => G2 + rR
   modifier: G2
   rate = yeast * rho_b * G2
21. G2 + R2 -> G3: G2 + R2 => G3
   modifiers: G2, R2
   rate = yeast * a_23 * G2 * R2
22. G3 -> G2 + R2: G3 => G2 + R2
   modifier: G3
   rate = yeast * t_32 * G3
23. G3 -> G3 + rR: G3 => G3 + rR
   modifier: G3
   rate = yeast * rho_b * G3

Rules and equations
- Alpha = ModelValue_0 / (24 * 3.344)
- rho_b = ModelValue_2 / ModelValue_18
- rho_0 = sqrt(ModelValue_3 * ModelValue_2)
- a_01 = {3 * ModelValue_1 if ModelValue_17 = 1; otherwise ModelValue_1}
- a_12 = {2 * ModelValue_1 if ModelValue_17 = 1; otherwise 0}
- a_23 = {1 * ModelValue_1 if ModelValue_17 = 1; otherwise 0}
- t_10 = ModelValue_0
- t_21 = {2 * ModelValue_0 if ModelValue_17 = 1; otherwise 0}
- t_32 = {3 * ModelValue_0 if ModelValue_17 = 1; otherwise 0}

Functions
- Constant_flux__irreversible(v) = v

Parameters
Theta = 0.02; rho_f = 0.8928; beta = 14.109; delta_m = 0.0159; delta_p = 0.0077; gamma = 0.025; epsilon = 0.024; epsilon_1 = 6; _3sites (3sites) = 0; f = 3.63; ModelValue_17 (Initial for 3sites) = 0; ModelValue_1 (Initial for Alpha) = 0.000249203
ModelValue_0 (Initial for Theta) = 0.02; ModelValue_18 (Initial for f) = 3.63; ModelValue_3 (Initial for rho_b) = 0.24595; ModelValue_2 (Initial for rho_f) = 0.8928

Initial assignments
- ModelValue_17 = _3sites
- ModelValue_1 = Alpha
- ModelValue_0 = Theta
- ModelValue_18 = f
- ModelValue_3 = rho_b
- ModelValue_2 = rho_f